zinc finger protein GLIS1/3
KEGG ortholog K09232
Symbol: GLIS1_3

Diseases:
- Permanent neonatal diabetes mellitus (H00512)

Functional classification:
- KEGG Orthology (KO) > Brite Hierarchies > Protein families: genetic information processing > Transcription factors
- Transcription factors > Eukaryotic type > Zinc finger > Cys2His2 GLI-like

Genes in model organisms:
- Homo sapiens (human): GLIS1, GLIS3
- Mus musculus (house mouse): Glis3, Glis1
- Drosophila melanogaster (fruit fly): lmd
- Rattus norvegicus (rat): Glis1, Glis3
- Danio rerio (zebrafish): glis1b, glis3

References:
- Kang HS et al. Gli-similar (Glis) Kruppel-like zinc finger proteins: insights into their physiological functions and critical roles in neonatal diabetes and cystic renal disease. Histol Histopathol 25:1481-96 (2010) doi:10.14670/HH-25.1481
- Kim YS et al. GLIS3, a novel member of the GLIS subfamily of Kruppel-like zinc finger proteins with repressor and activation functions. Nucleic Acids Res 31:5513-25 (2003) doi:10.1093/nar/gkg776
